Canonical Wnt/B‐catenin and divergent signaling pathways
Wnt/β‐catenin signaling in brain development and mental disorders: keeping TCF7L2 in mind. Joanna Bem, et al. FEBS Lett. 2019 Jul;593(13):1654-1674. PMC6772062, F1

Canonical Wnt/β‐catenin and divergent signaling pathways. The binding of a Wnt ligand to a Frizzled receptor and LRP5/6 co‐receptor, followed by the recruitment of DVL to the receptor complex, leads to translocation and inhibition of the destruction complex, which consists of the kinase GSK3α/β, Adenomatous Polyposis Coli (APC) and Axin. The phosphorylation of β‐catenin by GSK3α/β in the active destruction complex primes this protein for proteasomal degradation (not shown). Upon inhibition of the complex, β‐catenin accumulates in the cytoplasm and translocates into the nucleus where it activates gene transcription as a co‐activator of LEF1/TCFs. This canonical pathway can branch downstream (a) GSK3α/β inhibition (e.g., to slow protein degradation during mitosis, activate the mTOR pathway, or stabilize the cytoskeleton), (b) β‐catenin stabilization (e.g., to stabilize cell adhesion with cadherins or facilitate the assembly of PDZ domain‐containing proteins), and (c) β‐catenin nuclear translocation (to activate gene transcription by interacting with nuclear receptors, FOXO and other transcription factors).

Possible Homo sapiens genes, matched automatically to the figure's text: LRP6, LRP5, APC, GSK3A, GSK3B, MTOR, CTNNB1, LEF1
Possible Mus musculus genes, matched automatically to the figure's text: Lrp6, Lrp5, Apc, Gsk3a, Gsk3b, Mtor, Ctnnb1, Lef1
